MNXR197267: RXN-13319.c

Reaction: HPK = 2,6-dioxo-6-phenylhexa-3-enoate + H(+)
Mass and charge balanced.
Compounds:
- HPK (MNXM1371071; chebi:228828), C12H10O4, charge 0, SMILES O=C(O)C(=O)/C=C/CC(=O)C1=CC=CC=C1
- 2,6-dioxo-6-phenylhexa-3-enoate (MNXM1371072; chebi:64675), C12H9O4, charge -1, SMILES O=C([O-])C(=O)C=CCC(=O)C1=CC=CC=C1
- H(+) (MNXM1; mnx:PROTON), H, charge 1, SMILES [H+]

The same reaction in each source database:
- ModelSEED rxn23578 (RXN-13319.c): 2-hydroxy-6-oxo-6-phenyl-2,4-hexadienoate = 2,6-Dioxo-6-phenylhexa-3-enoate
